A KEGG ortholog group

Functional classification:
- KEGG Orthology (KO) > Brite Hierarchies > Protein families: metabolism > Protein phosphatases and associated proteins
- Protein phosphatases and associated proteins > Protein tyrosine phosphatases (PTPs) > Class I PTPs (Dual specificity phosphatases) > Atypical DSPs

This ortholog is serine/threonine/tyrosine-interacting protein.
KEGG ortholog K18042
Symbol: STYX

Genes in model organisms:
- Homo sapiens (human): STYX
- Mus musculus (house mouse): Styx
- Rattus norvegicus (rat): Styx
- Danio rerio (zebrafish): styx

Cross-references:
- GO: 0008138

References:
- Reiterer V et al. Pseudophosphatase STYX modulates cell-fate decisions and cell migration by spatiotemporal regulation of ERK1/2. Proc Natl Acad Sci U S A 110:E2934-43 (2013) doi:10.1073/pnas.1301985110
